Relations of Homo sapiens glycine zwitterion in HumanCyc, through Pathway Commons
Pathway Commons derived these pairs by rule from the database's reactions. Any PMIDs belong to those reactions, and may not test the pair.

glycine zwitterion is used to produce L-2-amino-3-oxobutanoic acid zwitterion; N-acylglycine; S-adenosyl-L-homocysteine zwitterion [PMID 15340920]; fructosylglycine; glycochenodeoxycholate [PMID 2037576, 8034703, 10884298, 11980911, 12543708, 12663868 and 1 more]; glycocholate [PMID 2037576, 8034703, 10884298, 11980911, 12543708, 12663868 and 1 more]; sarcosine zwitterion [PMID 1711890, 15340920].
glycine zwitterion reacts with S-adenosyl-L-methionine zwitterion [PMID 15340920]; acetyl-CoA(4-); acyl-CoA; aldehydo-D-glucose; chenodeoxycholoyl-CoA(4-) [PMID 2037576, 8034703, 10884298, 11980911, 12543708, 12663868 and 1 more]; choloyl-CoA(4-) [PMID 2037576, 8034703, 10884298, 11980911, 12543708, 12663868 and 1 more].